LexA regulon
Pirellula staleyi DSM 6068, RegPrecise 3

Biological process: SOS response
Effector: DNA damage
Regulator family: LexA
Regulator locus tag: Psta_0492
Regulog: LexA - Planctomycetes
Regulator type: Transcription factor
Regulation mode: repressor
Size: 1 genes in 1 operons
Method: comparative genomics reconstruction; positions are relative to the first gene's start codon

Regulated operons:
Operon dnaX
  Site: CTCGTCATGAGTGCGTG at -6 (score 4.3)
  dnaX (Psta_2525): DNA polymerase III subunits gamma and tau (EC 2.7.7.7)
